Pathway figure: RIG‐I antiviral signaling drives interleukin‐23 production and psoriasis‐like skin disease
Paper: RIG‐I antiviral signaling drives interleukin‐23 production and psoriasis‐like skin disease. Huiyuan Zhu, et al. EMBO Mol Med. 2017 May;9(5):589-604. PMC5412807, Figure EV5
Text mining of the figure suggests these Homo sapiens genes: ITGAX, NFKB1, IL23A

Caption: In genetically predisposed individuals, the virus infection causes the activation of TLR‐7/8 and/or RIG‐I, and subsequently triggers IL‐23 release by CD11c+ DCs via the NF‐κB pathway. Genetic mutations in NF‐κB‐related genes result in an impaired negative regulation of its proinflammatory activity accompanied by uncontrolled IL‐23 release, thus leading to psoriasis.
